A drug

Properties:
- Component: Cnidium monnieri fruit, Japanese angelica root, Clematis root, Sophora root

Efficacy:
- Antipruritic

The drug described above: Jashoshito
KEGG drug D09111

Classification:
- Risk category of Japanese OTC drugs > Second-class OTC drugs > TCM formulas > Jashoshito
- Traditional Chinese Medicine in Japan > Formulas > Other formulas > Formulas for external use

Cross-references:
- PubChem: 96025791
